A lipid-related gene of Saccharomyces cerevisiae S288c (LIPID MAPS Proteome Database).

Function: Positive regulator of FPS1 glycerol channel required for the glycerol efflux. As a component of the RNA polymerase II holoenzyme, is required for SSN8 destruction in response to oxidative stress but not heat shock. Required for cell survival in response to heat shock independent of SSN8
Function: Positive regulator of FPS1 glycerol channel required for the glycerol efflux. As a component of the RNA polymerase II holoenzyme, is required for SSN8 destruction in response to oxidative stress but not heat shock. Required for cell survival in response to heat shock independent of SSN8. {ECO:0000269 PubMed:14555478, ECO:0000269 PubMed:19956799}.
Ptm: Phosphorylated in response to various stresses. stress- induced phosphorylation is partially dependent on HOG1. {ECO:0000269 PubMed:14555478, ECO:0000269 PubMed:17287358, ECO:0000269 PubMed:17330950, ECO:0000269 PubMed:18407956, ECO:0000269 PubMed:19779198, ECO:0000269 PubMed:19956799}.
Similarity: Belongs to the RGC1 family
Similarity: Belongs to the RGC1 family. {ECO:0000305}.
Similarity: Contains 1 PH domain
Similarity: Contains 1 PH domain. {ECO:0000305}.
Subcellular Location: Cytoplasm {ECO:0000269 PubMed:14562095, ECO:0000269 PubMed:19956799}. Note=Displays diffuse cytoplasmic localization, but very rapidly aggregates into punctate spots that appear near the cell surface in response to hypo-osmotic shock.
Subunit: Component of the RNA polymerase II holoenzyme. Interacts with RPO21 and SSN8
Subunit: Component of the RNA polymerase II holoenzyme. Interacts with RPO21 and SSN8. {ECO:0000269 PubMed:14555478}.
GO process: cellular protein catabolic process (IMP); cellular response to oxidative stress (IMP); positive regulation of glycerol transport (IMP); positive regulation of transcription from RNA polymerase II promoter (IMP)
GO component: DNA-directed RNA polymerase II, holoenzyme (IDA); cytoplasm (IDA)
Domains: Pleckstrin homology domain; Pleckstrin homology-like domain

Together, these records describe ASK10, Ask10p (Saccharomyces cerevisiae S288c).